Growth cycle of phage λ
How RecBCD Enzyme and Chi Promote DNA Break Repair and Recombination: a Molecular Biologist's View. Gerald R. Smith. Microbiol Mol Biol Rev. 2012 Jun;76(2):217-228. PMC3372252, F1

Growth cycle of phage λ. Duplex DNA is represented as a single line. Linear DNA (top left) in the viral particles is injected into cells, where the cohesive ends (cos) are ligated to form circular DNA. Early replication in the theta (θ) mode produces monomeric circles, which must be converted to concatemeric DNA to be packaged (matured) into viable phage particles. This can occur by late rolling-circle (σ) replication, but only when the RecBCD nuclease is absent, because of mutation or inhibition by the λ Gam protein. Alternatively, recombination by the λ Red pathway or the E. coli RecBCD pathway can convert monomeric circles into dimeric or higher-order concatemers containing two or more cos sites required for packaging. RecBCD gains access to a monomeric circle when cos is cut during maturation; packaging proteins bound at the left end block access, forcing RecBCD to enter the right end and travel leftward. Chi stimulates RecBCD-promoted recombination, thereby allowing more λ red gam mutant DNA to be packaged, with the formation of larger plaques than those formed without Chi. (Modified from reference [copyright 1983, Cold Spring Harbor Laboratory Press].)

Text mining of the figure suggests these Homo sapiens genes: GABRQ, GLS, IK, DYRK3, PARTICL
